Caption: The expression levels of unigenes involved in this pathway were confirmed by transcriptome analysis and quantitative PCR. Red boxes represent pathways containing unigenes that show up-regulated expression in mycelium, green boxes represent up-regulated expression in the fruiting body. Black boxes represent pathways having common expression levels between mycelium and fruiting body. Words in a grey shadow represent that no unigenes were identified in this process after G. lucidum transcriptome analysis.
Paper: Deep Insight into the Ganoderma lucidum by Comprehensive Analysis of Its Transcriptome. Guo-Jun Yu, et al. PLoS One. 2012;7(8):e44031. PMC3428325, F7
Pathway figure: Deep Insight into the Ganoderma lucidum by Comprehensive Analysis of Its Transcriptome
